# PLC-gamma-2-SLP-76 complex

Organism: Homo sapiens

## Subunits
Lymphocyte cytosolic protein 2 (LCP2, UniProt Q13094)
1-phosphatidylinositol 4,5-bisphosphate phosphodiesterase gamma-2 (PLCG2, UniProt P16885), EC 3.1.4.11. The production of the second messenger molecules diacylglycerol (DAG) and inositol 1,4,5-trisphosphate (IP3) is mediated by activated phosphatidylinositol-specific phospholipase C enzymes. It is a crucial enzyme in transmembrane signaling.